Type: natural product

Targets:
Glycine Receptor (All subtypes) (subunit-specific, inhibition; α1β, α2β > α1, α2; PMID 16805834)
PAF receptor [Ptafr] (antagonist; pKi 4.9; mouse; PMID 12190325)

Ligand: ginkgolide C